Pathway figure: Signaling Molecules: Hydrogen Sulfide and Polysulfide
Paper: Signaling Molecules: Hydrogen Sulfide and Polysulfide. Hideo Kimura. Antioxid Redox Signal. 2015 Feb 10;22(5):362-376. PMC4307032, F1

Caption: Suppression of the H2S-producing activities of CSE and the 3MST/CAT pathway by Ca2+. CSE and the 3MST/CAT pathway produce H2S in a steady state at low intracellular concentrations of Ca2+. When intracellular Ca2+ concentrations are increased by Ca2+ influx or a Ca2+ release from the mitochondria or endoplasmic reticulum, CSE decreases the production of H2S by 50%, and the 3MST/CAT pathway nearly ceases producing H2S. CAT, cysteine aminotransferase; CSE, cystathionine γ-lyase; H2S, hydrogen sulfide; 3MST, 3-mercaptopyruvate sulfurtransferase.
